Relations of Homo sapiens O-(N-acetyl-beta-D-glucosaminyl)-L-threonine residue in HumanCyc, through Pathway Commons
The pairs below are inferred automatically from reactions and complexes. Any citations are for those, not for the pair itself.

O-(N-acetyl-beta-D-glucosaminyl)-L-threonine residue is produced from UDP-N-acetyl-alpha-D-glucosamine(2-).
O-(N-acetyl-beta-D-glucosaminyl)-L-threonine residue is used to produce N-acetyl-D-glucosamine.